# toll-like receptor 4
KEGG ortholog K10160
Symbol: TLR4, CD284

[Pathways]
NF-kappa B signaling pathway (map04064)
HIF-1 signaling pathway (map04066)
Phagosome (map04145)
PI3K-Akt signaling pathway (map04151)
Necroptosis (map04217)
Neutrophil extracellular trap formation (map04613)
Toll-like receptor signaling pathway (map04620)
NOD-like receptor signaling pathway (map04621)
Alcoholic liver disease (map04936)
Pathogenic Escherichia coli infection (map05130)
Shigellosis (map05131)
Salmonella infection (map05132)
Pertussis (map05133)
Legionellosis (map05134)
Yersinia infection (map05135)
Leishmaniasis (map05140)
Chagas disease (map05142)
Malaria (map05144)
Toxoplasmosis (map05145)
Amoebiasis (map05146)
Tuberculosis (map05152)
Hepatitis B (map05161)
Measles (map05162)
Influenza A (map05164)
Human immunodeficiency virus 1 infection (map05170)
Coronavirus disease - COVID-19 (map05171)
Proteoglycans in cancer (map05205)
PD-L1 expression and PD-1 checkpoint pathway in cancer (map05235)
Inflammatory bowel disease (map05321)
Rheumatoid arthritis (map05323)
Lipid and atherosclerosis (map05417)

[Diseases]
Age-related macular degeneration (H00821)

[Functional classification]
KEGG Orthology (KO) > Brite Hierarchies > Protein families: genetic information processing > Membrane trafficking
KEGG Orthology (KO) > Brite Hierarchies > Protein families: signaling and cellular processes > Pattern recognition receptors
KEGG Orthology (KO) > Brite Hierarchies > Protein families: signaling and cellular processes > CD molecules
KEGG Orthology (KO) > Brite Hierarchies > Protein families: signaling and cellular processes > Glycosaminoglycan binding proteins
Membrane trafficking > Endocytosis > Phagocytosis > Toll-like receptors
Pattern recognition receptors > Membrane-bound pattern recognition receptors > Toll-like receptors
CD molecules > Proteins
Glycosaminoglycan binding proteins > Hyaluronan > Cell surface receptors

[Genes in model organisms]
Homo sapiens (human): TLR4
Mus musculus (house mouse): Tlr4
Rattus norvegicus (rat): Tlr4
Danio rerio (zebrafish): tlr4ba, tlr4bb, tlr4al

[References]
Medzhitov R et al. A human homologue of the Drosophila Toll protein signals activation of adaptive immunity. Nature 388:394-7 (1997) PMID:9237759
Anand RJ et al. Toll-like receptor 4 plays a role in macrophage phagocytosis during peritoneal sepsis. J Pediatr Surg 42:927-32; discussion 933 (2007) doi:10.1016/j.jpedsurg.2007.01.023
Schmidt M et al. Crucial role for human Toll-like receptor 4 in the development of contact allergy to nickel. Nat Immunol 11:814-9 (2010) doi:10.1038/ni.1919
